A KEGG ortholog group

Pathways:
- Motor proteins (map04814)

Diseases:
- Complex cortical dysplasia with other brain malformations (H01881)

Functional classification:
- KEGG Orthology (KO) > Brite Hierarchies > Protein families: signaling and cellular processes > Cytoskeleton proteins
- Cytoskeleton proteins > Eukaryotic cytoskeleton proteins > Microtubules > Tubulin-binding proteins > Kinesins

The ortholog described above: kinesin family member 26
KEGG ortholog K10404
Symbol: KIF26

Genes in model organisms:
- Homo sapiens (human): KIF26A, KIF26B
- Mus musculus (house mouse): Kif26b, Kif26a
- Drosophila melanogaster (fruit fly): CG14535
- Rattus norvegicus (rat): Kif26b, Kif26a
- Danio rerio (zebrafish): kif26bb, kif26aa, kif26ba, kif26ab

Cross-references:
- GO: 0003777

References:
- Zhou R et al. KIF26A is an unconventional kinesin and regulates GDNF-Ret signaling in enteric neuronal development. Cell 139:802-13 (2009) doi:10.1016/j.cell.2009.10.023
- Uchiyama Y et al. Kif26b, a kinesin family gene, regulates adhesion of the embryonic kidney mesenchyme. Proc Natl Acad Sci U S A 107:9240-5 (2010) doi:10.1073/pnas.0913748107
